MNXR156635: EX M03153

Reaction: (17Z)-hexacosenoate [side 1] = (17Z)-hexacosenoate [side 2]
Mass and charge balanced. Transport between compartments.

The same reaction in each source database:
- BiGG EX_M03153_e (EX M03153): 17Z-Hexacosenoic Acid [model boundary] = 17Z-Hexacosenoic Acid [extracellular]
- BiGG HMR_0344 (HMR 0344): 17Z-Hexacosenoic Acid [cytosol] = 17Z-Hexacosenoic Acid [extracellular]
- VMH HMR_0344: 17Z-hexacosenoic acid [extracellular] => 17Z-hexacosenoic acid [cytosol]
- VMH HMR_9796: 17Z-hexacosenoic acid [lysosome] => 17Z-hexacosenoic acid [cytosol]
